SynGO synapse annotation of Grm5
GO-CAM causal activity model. Organism: Mus musculus.
Rationale: This study shows that the chemical induction of a specific form of long-term depression (LTD) using the group I mGluR agonist DHPG (mGluR-LTD) is absent in mGluR5 knockout mice.. Experimental description: Hippocampal slices were prepared from [...] mGluR5 knockout mice
Gene products: Grm5

Annotated activities:
1. activity of Grm5 [PMID 11431513]
   part of: modulation of chemical synaptic transmission (occurs in Schaffer collateral - CA1 synapse) [PMID 11431513]